A lipid-related gene of Saccharomyces cerevisiae S288c (LIPID MAPS Proteome Database).

EC Number: 2.4.1.173
Catalytic Activity: UDP-glucose + a sterol = UDP + a sterol 3- beta-D-glucoside.
Function: May be involved in decane metabolism (By similarity). Involved in the biosynthesis of sterol glucoside. Not involved in autophagy-related pathways. {ECO:0000250, ECO:0000269 PubMed:10224056, ECO:0000269 PubMed:17012830}.
Similarity: Belongs to the glycosyltransferase 28 family. {ECO:0000305}.
Similarity: Contains 1 PH domain. {ECO:0000255 PROSITE- ProRule:PRU00145}.
Similarity: Contains 2 GRAM domains. {ECO:0000305}.
Subcellular Location: Cytoplasm {ECO:0000269 PubMed:14562095}. Membrane {ECO:0000269 PubMed:14562095}; Peripheral membrane protein {ECO:0000269 PubMed:14562095}.
GO function: sterol 3-beta-glucosyltransferase activity (IDA)
GO process: ascospore-type prospore membrane assembly (IGI); lipid glycosylation (IEA); protein transport (IEA); sterol biosynthetic process (IEA); sterol metabolic process (IMP)
GO component: cytoplasm (IEA); membrane (IEA)
Domains: GRAM domain; Glycosyltransferase family 28, N-terminal domain; Pleckstrin homology domain; Pleckstrin homology-like domain; UDP-glucuronosyl/UDP-glucosyltransferase

Together, these records describe ATG26, Atg26p (Saccharomyces cerevisiae S288c).